MNXR171186: reaction in the MetaNetX namespace

Reaction: H(+) + NADPH + 1-hexadecanoyl-2-(5-oxopentanoyl)-sn-glycero-3-phosphate = NADP(+) + 1-hexadecanoyl-2-(5-hydroxypentanoyl)-sn-glycero-3-phosphate
Mass and charge balanced.
Compounds:
- H(+) (MNXM1; mnx:PROTON), H, charge 1, SMILES [H+]
- NADPH (MNXM738702; chebi:57783), C21H26N7O17P3, charge -4, SMILES NC(=O)C1=CN([C@@H]2O[C@H](COP(=O)([O-])OP(=O)([O-])OC[C@H]3O[C@@H](N4C=NC5=C4N=CN=C5N)[C@H](OP(=O)([O-])[O-])[C@@H]3O)[C@@H](O)[C@H]2O)C=CC1
- 1-hexadecanoyl-2-(5-oxopentanoyl)-sn-glycero-3-phosphate (MNXM746835; chebi:142760), C24H43O9P, charge -2, SMILES CCCCCCCCCCCCCCCC(=O)OC[C@H](COP(=O)([O-])[O-])OC(=O)CCCC=O
- NADP(+) (MNXM5; chebi:58349), C21H25N7O17P3, charge -3, SMILES NC(=O)C1=CC=C[N+]([C@@H]2O[C@H](COP(=O)([O-])OP(=O)([O-])OC[C@H]3O[C@@H](N4C=NC5=C4N=CN=C5N)[C@H](OP(=O)([O-])[O-])[C@@H]3O)[C@@H](O)[C@H]2O)=C1
- 1-hexadecanoyl-2-(5-hydroxypentanoyl)-sn-glycero-3-phosphate (MNXM746836; chebi:142761), C24H45O9P, charge -2, SMILES CCCCCCCCCCCCCCCC(=O)OC[C@H](COP(=O)([O-])[O-])OC(=O)CCCCO

The same reaction in each source database:
- Rhea 58764: 1-hexadecanoyl-2-(5-oxopentanoyl)-sn-glycero-3-phosphate + NADPH + H(+) = 1-hexadecanoyl-2-(5-hydroxypentanoyl)-sn-glycero-3-phosphate + NADP(+)
